miR-340 is associated with various genes modulating cancer cell proliferation
miR-340: A multifunctional role in human malignant diseases. Zheng Huang, et al. Int J Biol Sci. 2021;17(1):236-246. PMC7757049, F3

miR-340 is associated with various genes modulating cancer cell proliferation. Upregulated miR-340 inhibits the expression of JAK1, SKP2, and CDK4, repressing cell proliferation, while it inhibits the expression of BMP4 and cyclin G2, inducing cell proliferation. miR-340 inhibits the Wnt/β-catenin signaling pathway by targeting LGR5 or FHL2, as well as the CTNNB1-mediated Notch signaling pathway, resulting in repressed cell proliferation.

Possible Homo sapiens genes, matched automatically to the figure's text: JAK1, SKP2, CDK4, CTNNB1, LGR5, FHL2, BMP4, CCNG2
Possible Mus musculus genes, matched automatically to the figure's text: Jak1, Skp2, Cdk4, Ctnnb1, Lgr5, Fhl2, Bmp4, Ccng2
